Text mining of the figure suggests these Homo sapiens genes: IL6, EGF, EGFR, SMAD4, EPO, HAMP, ERFE, GDF15, HFE, SLC40A1, CP, TFRC, HPX, HP, CD163, TF, SLC48A1, HMOX1, MCOLN1

Caption: The iron homeostasis signaling pathway in young mice after ICH compared with the corresponding sham controls (by IPA software)
Paper: Age-related changes after intracerebral hemorrhage: a comparative proteomics analysis of perihematomal tissue. Xinhui Li, et al. Exp Biol Med (Maywood). 2024;249(NA). PMC11001198, F5
Pathway figure: Age-related changes after intracerebral hemorrhage: a comparative proteomics analysis of perihematomal tissue
